Regulon: CsoR regulon
Organism: Arthrobacter aurescens TC1
Source: RegPrecise 3
Regulator type: Transcription factor
Regulation mode: repressor
Size: 6 genes in 3 operons
Method: comparative genomics reconstruction; positions are relative to the first gene's start codon
Biological process: Copper resistance
Effector: Copper ion, (Cu+)
Regulator family: CsoR
Regulator locus tag: AAur_4093
Regulog: CsoR - Micrococcineae

Regulated operons:
Operon copP-copA
  Site: ATACCCCCATGGGGTAT at -144 (score 6.4)
  copP (AAur_pTC10138): Heavy metal transport/detoxification protein
  copA (AAur_pTC10139): Copper-translocating P-type ATPase (EC 3.6.3.4)
Operon copP-copA
  Sites: ATACCCACTGGGGGTAT at -68 (score 6.3); GTACCCCCTAGGGGTAT at -35 (score 6.2)
  copP (AAur_pTC10131): Heavy metal transport/detoxification protein
  copA (AAur_pTC10132): Copper-translocating P-type ATPase (EC 3.6.3.4)
Operon csoR-copA
  Sites: ATACCCCCAGGGGGTAC at -53 (score 6.3); ATACCCCCTATGGGTAT at -28 (score 6.1)
  csoR (AAur_4093): Copper resistance transcriptional regulator CsoR, CsoR family
  copA (AAur_4095): Copper-translocating P-type ATPase (EC 3.6.3.4)
